Betaine biosynthesis via glycine pathway in Aphanothece halophytica

Class: Amine and polyamine biosynthesis

Sub-pathway: betaine from glycine
Step 1 of 3: Glycine/sarcosine N-methyltransferase, UniProt Q83WC4, EC 2.1.1.156
  glycine + 2 S-adenosyl-L-methionine => N,N-dimethylglycine + 2 S-adenosyl-L-homocysteine + 2 H(+) [RHEA:32463] PMID:12466265
  glycine + S-adenosyl-L-methionine => sarcosine + S-adenosyl-L-homocysteine + H(+) [RHEA:19937] PMID:12466265
  sarcosine + S-adenosyl-L-methionine => N,N-dimethylglycine + S-adenosyl-L-homocysteine + H(+) [RHEA:15453] PMID:12466265
  Regulation: Inhibited by acetate, dimethylglycine and S-adenosyl-L-homocysteine.
  Evidence for the pathway: experimental (PMID:12466265)
Step 2 of 3: Sarcosine/dimethylglycine N-methyltransferase, UniProt Q83WC3, EC 2.1.1.157
  sarcosine + 2 S-adenosyl-L-methionine => glycine betaine + 2 S-adenosyl-L-homocysteine + 2 H(+) [RHEA:32467] PMID:12466265
  sarcosine + S-adenosyl-L-methionine => N,N-dimethylglycine + S-adenosyl-L-homocysteine + H(+) [RHEA:15453] PMID:12466265
  N,N-dimethylglycine + S-adenosyl-L-methionine => glycine betaine + S-adenosyl-L-homocysteine + H(+) [RHEA:10072] PMID:12466265
  Regulation: Inhibited by n-butylic acid and S-adenosyl-L-homocysteine.
  Evidence for the pathway: experimental (PMID:12466265)
Step 2 of 3: Glycine/sarcosine N-methyltransferase, UniProt Q83WC4, EC 2.1.1.156
  glycine + 2 S-adenosyl-L-methionine => N,N-dimethylglycine + 2 S-adenosyl-L-homocysteine + 2 H(+) [RHEA:32463] PMID:12466265
  glycine + S-adenosyl-L-methionine => sarcosine + S-adenosyl-L-homocysteine + H(+) [RHEA:19937] PMID:12466265
  sarcosine + S-adenosyl-L-methionine => N,N-dimethylglycine + S-adenosyl-L-homocysteine + H(+) [RHEA:15453] PMID:12466265
  Regulation: Inhibited by acetate, dimethylglycine and S-adenosyl-L-homocysteine.
  Evidence for the pathway: experimental (PMID:12466265)
Step 3 of 3: Sarcosine/dimethylglycine N-methyltransferase, UniProt Q83WC3, EC 2.1.1.157
  sarcosine + 2 S-adenosyl-L-methionine => glycine betaine + 2 S-adenosyl-L-homocysteine + 2 H(+) [RHEA:32467] PMID:12466265
  sarcosine + S-adenosyl-L-methionine => N,N-dimethylglycine + S-adenosyl-L-homocysteine + H(+) [RHEA:15453] PMID:12466265
  N,N-dimethylglycine + S-adenosyl-L-methionine => glycine betaine + S-adenosyl-L-homocysteine + H(+) [RHEA:10072] PMID:12466265
  Regulation: Inhibited by n-butylic acid and S-adenosyl-L-homocysteine.
  Function: Catalyzes the methylation of sarcosine and dimethylglycine to dimethylglycine and betaine, respectively, with S-adenosylmethionine (AdoMet) acting as the methyl donor (PubMed:12466265). Activity with sarcosine is much weaker than activity with dimethylglycine (PubMed:12466265).
  Evidence for the pathway: experimental (PMID:12466265)
